LY6S-AS1 (Homo sapiens): relations recorded in Comparative Toxicogenomics Database
This database curates links between chemicals and genes. Its gene-to-gene pairs are inferred by rule, often only because both genes are linked to the same chemical, so the cited papers may not show a direct effect.

LY6S-AS1 has its expression controlled by NOG [PMID 27188386].
LY6S-AS1 is affected by all-trans-retinoic acid [PMID 23724009]; aristolochic acid A [PMID 33212167]; benzo[a]pyrene [PMID 27901495]; butanal [PMID 26079696]; dorsomorphin [PMID 27188386]; paracetamol [PMID 26690555]; perfluorohexanesulfonic acid [PMID 25812627]; perfluorononanoic acid [PMID 25812627]; perfluorooctane-1-sulfonic acid [PMID 25812627]; perfluorooctanoic acid [PMID 25812627]; sodium arsenite [PMID 29301061]; testosterone [PMID 33359661]; triclosan [PMID 30510588]; valproic acid [PMID 26272509, 27188386, 29154799].